Reaction: Streptomycin 6-phosphate + NADH + H+ <=> Dihydrostreptomycin 6-phosphate + NAD+
KEGG reaction R05515

Equation
Streptomycin 6-phosphate + NADH + H+ <=> Dihydrostreptomycin 6-phosphate + NAD+

Compounds
* NAD+ (C00003, C21H28N7O14P2)
* NADH (C00004, C21H29N7O14P2)
* H+ (C00080, H)
* Streptomycin 6-phosphate (C01138, C21H40N7O15P)
* Dihydrostreptomycin 6-phosphate (C01221, C21H42N7O15P)

Substrate-product pairs
* NAD+ / NADH (RC00001)
* Streptomycin 6-phosphate / Dihydrostreptomycin 6-phosphate (RC00893)

Pathways
* Streptomycin biosynthesis (map00521)
* Metabolic pathways (map01100)
* Biosynthesis of secondary metabolites (map01110)
